Regulator: DDX39B (DExD-box helicase 39B)
Species: Homo sapiens
Database: CollecTRI2
Regulator class: candidate transcription cofactor
Content: signed links from curated resources and from text mining of abstracts (ExTRI2); counts in brackets are statements of an increase or a decrease

Activated targets (10):
- BRCA1 (BRCA1 DNA repair associated): ExTRI2 (5 up, 0 down); PMID 32989256
- FOXP3 (forkhead box P3): ExTRI2; PMID 37261960
- CCND1 (cyclin D1): ExTRI2 (3 up, 0 down); PMID 35046400
- CRYAB (crystallin alpha B): ExTRI2; PMID 29164525
- SREBF1 (sterol regulatory element binding transcription factor 1): ExTRI2; PMID 37052853
- CD274 (CD274 molecule): ExTRI2 (2 up, 0 down); PMID 34382524
- HSPB1 (heat shock protein family B (small) member 1): ExTRI2; PMID 29164525
- FUT3 (fucosyltransferase 3 (Lewis blood group)): ExTRI2 (3 up, 0 down); PMID 33436563
- CDK6 (cyclin dependent kinase 6): ExTRI2 (3 up, 0 down); PMID 35046400
- HSF4 (heat shock transcription factor 4): ExTRI2; PMID 29164525

Repressed targets (4):
- HDAC10 (histone deacetylase 10): ExTRI2 (0 up, 2 down); PMID 34382524
- IL6 (interleukin 6): ExTRI2 (0 up, 2 down); PMID 36505884, 25038626
- MMP10 (matrix metallopeptidase 10): ExTRI2; PMID 36505884
- TNF (tumor necrosis factor): ExTRI2 (0 up, 2 down); PMID 36505884, 18381799, 25038626

Targets with no sign in the literature, given a positive sign by the database's default rules (2):
- DCTN6 (dynactin subunit 6): ExTRI2; PMID 22446327
- AR (androgen receptor): ExTRI2; PMID 28025139
